MNXR199445: reaction in the MetaNetX namespace

Reaction: 2 a reduced one electron carrier + a [HypC/HypD dimer]-Fe-CO2 + ATP = [HypC/HypD dimer]-Fe-CO + ADP + 2 Acceptor + phosphate
Not balanced or not checked.
Compounds:
- a reduced one electron carrier (MNXM1134311; metacycM:Donor-H1), H4*, charge 0, SMILES [H][*]([H])([H])[H]
- a [HypC/HypD dimer]-Fe-CO2 (MNXM1562924; metacycM:HypCD-Dimer-Fe-CO2), CH2FeO2S2*2, charge 2, SMILES [*]S~[Fe+2](~S[*])~C(=O)=O
- ATP (MNXM3; chebi:30616), C10H12N5O13P3, charge -4, SMILES NC1=NC=NC2=C1N=CN2[C@@H]1O[C@H](COP(=O)([O-])OP(=O)([O-])OP(=O)([O-])[O-])[C@@H](O)[C@H]1O
- [HypC/HypD dimer]-Fe-CO (MNXM1562923; metacycM:HypCD-Dimer-Fe-CO), CH2FeOS2*2, charge 2, SMILES [*]S~[Fe+2](~[C-]#[O+])~S[*]
- ADP (MNXM40333; chebi:456216), C10H12N5O10P2, charge -3, SMILES NC1=NC=NC2=C1N=CN2[C@@H]1O[C@H](COP(=O)([O-])OP(=O)([O-])[O-])[C@@H](O)[C@H]1O
- Acceptor (MNXM8975; keggC:C00028)
- phosphate (MNXM9; chebi:43474), HO4P, charge -2, SMILES [H]OP(=O)([O-])[O-]

The same reaction in each source database:
- MetaCyc RXN-22647: a [HypC/HypD dimer]-Fe-CO2 + ATP + 2 a reduced one electron carrier => [HypC/HypD dimer]-Fe-CO + ADP + phosphate + 2 an oxidized electron carrier + H+
